EC 3.1.1.88: pyrethroid hydrolase (BRENDA) (part 2 of 2)

Protein in Musca domestica: gene MdalphaE7 [Zhang 2010]
Substrates and products in Musca domestica: (R/S)-alpha-cyano (6-methoxy-2-naphthyl)-methyl(R/S)-trans/cis-3-(2,2-dibromovinyl)-2,2-dimethyl cyclopropane carboxylate + H2O -> ? (deltamethrin-like substrate) [Zhang 2010]; (R/S)-alpha-cyano (6-methoxy-2-naphthyl)-methyl(R/S)-trans/cis-3-(2,2-dichlorovinyl)-2,2-dimethyl cyclopropane carboxylate + H2O -> ? (cypermethrin-like substrate) [Zhang 2010]; beta-cypermethrin + H2O -> ? [Zhang 2010]; deltamethrin + H2O -> 3-phenoxybenzaldehyde + (1R,3R)-3-(2,2-dibromoethenyl)-2,2-dimethylcyclopropanecarboxylate + cyanide [Zhang 2010]; synthesis of two alpha-cyanoester substrates as surrogates for beta-cypermethrin and deltamethrin. The pyrethroid hydrolase activity of carboxylesterases from the pyrethroid resistant strain hydrolyzing cypermethrin-like or deltamethrin-like substrates is 9.05fold and 13.53fold more efficiently than those from the pyrethroid susceptible strain, respectively [Zhang 2010]
Function in Musca domestica: physiological function (overexpression of gene MdalphaE7 in CRR strains leads to resistance versus pyrethroid) [Zhang 2010]
Subunits in Musca domestica: MdalphaE7 structure homology modelling, overview [Zhang 2010]
pH optimum in Musca domestica: 8 (assay at) [Zhang 2010]
Cloning in Musca domestica: gene MdalphaE7, DNA and amino acid sequence determination and analysis, quantitative real-time PCR expression analysis [Zhang 2010]

Protein in Sphingobium wenxiniae: pytH (C0LA90) [Zuo 2015]
Substrates and products in Sphingobium wenxiniae: cypermethrin + H2O -> 3-phenoxybenzaldehyde + 3-(2,2-dichloroethenyl)-2,2-dimethylcyclopropanecarboxylate + cyanide [Zuo 2015]; fenopropathrin + H2O -> 3-phenoxybenzaldehyde + 2,2,3,3-tetramethylcyclopropanecarboxylate + cyanide [Zuo 2015]; permethrin + H2O -> 3-phenoxybenzyl alcohol + 3-(2,2-dichlorovinyl)-2,2-dimethylcyclopropanecarboxylate [Zuo 2015]
Subunits in Sphingobium wenxiniae: x * 31000, PytH-His6 fusion protein, SDS-PAGE [Zuo 2015]
Molecular weight in Sphingobium wenxiniae: 31000 Da (PytH-His6 fusion protein, SDS-PAGE) [Zuo 2015]
Cloning in Sphingobium wenxiniae: functional expression of mpd and pytH in Pseudomonas putida KT2440 under the control of a constitutive BioBrick promoter J23119 [Zuo 2015]
Application in Sphingobium wenxiniae: agriculture (agricultural soils are often co-contaminated with different types of pesticides. For example, organophosphates and pyrethroids usually are applied together for pest control. So far, microorganisms with both OP- and pyrethroid-degrading activity have not been isolated from natural environments. Alternatively, construction of engineered microbes with broad-spectrum pesticide-degrading activity may be a promising strategy for bioremediation of mixed pesticides-contaminated soil. To construct multifunctional pesticide degrading microorganisms, the co-expression of multiple degrading enzymes in a host strain may be a feasible approach. Both MPH and PytH are coexpressed in a soil bacterium Pseudomonas putida KT2440, resulting in an engineered strain with the capability to simultaneously degrade OPs and pyrethroids. Six pesticides (methyl parathion, fenitrothion, chlorpyrifos, permethrin, fenopropathrin, cypermethrin) can be effectively degraded by the engineered Pseudomonas putida KT2440. Therefore, the engineered Pseudomonas putida KT2440 could potentially be applied for in situ bioremediation of soil co-contaminated with organophosphates and pyrethroids) [Zuo 2015]
Names used in Sphingobium wenxiniae: pytH [Zuo 2015]

Protein in Sphingobium sp. JZ-2: studied in [Guo 2009]; gene pytH [Duan 2011]
Substrates and products in Sphingobium sp. JZ-2: bifenthrin + H2O -> (2-methylbiphenyl-3-yl)methanol + 3-[(1Z)-2-chloro-3,3,3-trifluoroprop-1-en-1-yl]-2,2-dimethylcyclopropanecarboxylate (fenpropathrin is the most preferred substrate. Whereas the hydrolysis rates toward fenpropathrin, permethrin and cypermethrin are not significantly different, fenvalerate, deltamethrin and bifenthrin are degraded at a considerable lower rate than fenpropathrin) [Guo 2009]; cypermethrin + H2O -> 3-phenoxybenzaldehyde + 3-(2,2-dichloroethenyl)-2,2-dimethylcyclopropanecarboxylate + cyanide (fenpropathrin is the most preferred substrate. Whereas the hydrolysis rates toward fenpropathrin, permethrin and cypermethrin are not significantly different, fenvalerate, deltamethrin and bifenthrin are degraded at a considerable lower rate than fenpropathrin) [Guo 2009]; deltamethrin + H2O -> 3-phenoxybenzaldehyde + (1R,3R)-3-(2,2-dibromoethenyl)-2,2-dimethylcyclopropanecarboxylate + cyanide (fenpropathrin is the most preferred substrate. Whereas the hydrolysis rates toward fenpropathrin, permethrin and cypermethrin are not significantly different, fenvalerate, deltamethrin and bifenthrin are degraded at a considerable lower rate than fenpropathrin) [Guo 2009]; fenpropathrin + H2O -> 3-phenoxybenzaldehyde + 2,2,3,3-tetramethylcyclopropanecarboxylate + cyanide (fenpropathrin is the most preferred substrate. Whereas the hydrolysis rates toward fenpropathrin, permethrin and cypermethrin are not significantly different, fenvalerate, deltamethrin and bifenthrin are degraded at a considerable lower rate than fenpropathrin; product: cyano-3-phenoxybenzyl alcohol is unstable and is transformed spontaneously to 3-phenoxybenzaldehyde) [Guo 2009]; fenvalerate + H2O -> 3-phenoxybenzaldehyde + 2-(4-chlorophenyl)-3-methylbutanoic acid + cyanide (fenpropathrin is the most preferred substrate. Whereas the hydrolysis rates toward fenpropathrin, permethrin and cypermethrin are not significantly different, fenvalerate, deltamethrin and bifenthrin are degraded at a considerable lower rate than fenpropathrin) [Guo 2009]

kcat/KM in Mus musculus: 40 mM-1 s-1 for cyano(6-methoxynaphthalen-2-yl)methyl 3-(2,2-dichloroethenyl)-2,2-dimethylcyclopropanecarboxylate (pH 8.0, 30°C) [Stok 2004]; 77 mM-1 s-1 for cyano(6-methoxynaphthalen-2-yl)methyl 2-(4-chlorophenyl)-3-methylbutanoate (pH 8.0, 30°C) [Stok 2004]; 240 mM-1 s-1 for cypermethrin (pH 8.0, 30°C) [Stok 2004]; 330 mM-1 s-1 for 4-nitrophenyl acetate (pH 8.0, 30°C) [Stok 2004]; 1200 mM-1 s-1 for (R/S)-alpha-cyano(6-methoxy-2-naphthyl)-methyl acetate (pH 8.0, 30°C) [Stok 2004]

Protein in Sphingobium wenxiniae DSM 21828: pytH (C0LA90) [Zuo 2015]
Substrates and products in Sphingobium wenxiniae DSM 21828: cypermethrin + H2O -> 3-phenoxybenzaldehyde + 3-(2,2-dichloroethenyl)-2,2-dimethylcyclopropanecarboxylate + cyanide [Zuo 2015]; fenopropathrin + H2O -> 3-phenoxybenzaldehyde + 2,2,3,3-tetramethylcyclopropanecarboxylate + cyanide [Zuo 2015]; permethrin + H2O -> 3-phenoxybenzyl alcohol + 3-(2,2-dichlorovinyl)-2,2-dimethylcyclopropanecarboxylate [Zuo 2015]

Protein in Bacillus cereus SM3: studied in [Maloney 1993]
Substrates and products in Bacillus cereus SM3: trans-permethrin + H2O -> (3-phenoxyphenyl)methanol + trans-3-(2,2-dichloroethenyl)-2,2-dimethylcyclopropanecarboxylate [Maloney 1993]

Protein in Sulfurisphaera tokodaii 7: ST2026 (Q96Z02) [Weia 2013]

References:
[Stok 2004] Stok, J.E.; Huang, H.; Jones, P.D.; Wheelock, C.E.; Morisseau, C.; Hammock, B.D. Identification, expression, and purification of a pyrethroid-hydrolyzing carboxylesterase from mouse liver microsomes (2004), J. Biol. Chem., 279, 29863-29869.
[Maloney 1993] Maloney, S.E.; Maule, A.; Smith, A.R. Purification and preliminary characterization of permethrinase from a pyrethroid-transforming strain of Bacillus cereus (1993), Appl. Environ. Microbiol., 59, 2007-2013.
[Guo 2009] Guo, P.; Wang, B.; Hang, B.; Li, L.; Ali, W.; He, J.; Li, S. Pyrethroid-degrading Sphingobium sp. JZ-2 and the purification and characterization of a novel pyrethroid hydrolase (2009), Int. Biodeter. Biodegrad., 63, 1107-1112.
[Zhang 2010] Zhang, L.; Shi, J.; Shi, X.; Liang, P.; Gao, J.; Gao, X. Quantitative and qualitative changes of the carboxylesterase associated with beta-cypermethrin resistance in the housefly, Musca domestica (Diptera: Muscidae) (2010), Comp. Biochem. Physiol. B, 156, 6-11.
[Duan 2011] Duan, X.; Zheng, J.; Zhang, J.; Hang, B.; He, J.; Li, S. Characteristics of a 3-phenoxybenzoic acid degrading-bacterium and the construction of a engineering bacterium (2011), Huan Jing Ke Xue, 32, 240-246.
[Weia 2013] Weia, T.; Fenga, S.; Shenb, Y.; Hea, P.; Maa, G.; Yua, X.; Zhang, F.; Mao, D. Characterization of a novel thermophilic pyrethroid-hydrolyzing carboxylesterase from Sulfolobus tokodaii into a new family (2013), J. Mol. Catal. B, 97, 225-232.
[Zuo 2015] Zuo, Z.; Gong, T.; Che, Y.; Liu, R.; Xu, P.; Jiang, H.; Qiao, C.; Song, C.; Yang, C. Engineering Pseudomonas putida KT2440 for simultaneous degradation of organophosphates and pyrethroids and its application in bioremediation of soil (2015), Biodegradation, 26, 223-233 .